Melatonin (part 2 of 5)
Rattus norvegicus, Comparative Toxicogenomics Database, MeSH D008550

- Melatonin inhibits the reaction [Ethanol results in decreased expression of FSHB protein] (PMID 23591044)
- Melatonin inhibits the reaction [Doxorubicin results in increased expression of FUNDC1 protein] (PMID 35093381)
- Verteporfin inhibits the reaction [Melatonin inhibits the reaction [Doxorubicin results in increased expression of FUNDC1 protein]] (PMID 35093381)
- YAP1 protein affects the reaction [Melatonin inhibits the reaction [Doxorubicin results in increased expression of FUNDC1 protein]] (PMID 35093381)
- Melatonin inhibits the reaction [Methamphetamine results in decreased expression of GAP43 protein] (PMID 19409439)
- luzindole inhibits the reaction [Melatonin results in increased expression of GAST] (PMID 12074098)
- Melatonin inhibits the reaction [Carmustine results in decreased expression of GFAP protein] (PMID 17572393)
- Melatonin inhibits the reaction [Galactose results in increased expression of GFAP protein] (PMID 34673010)
- Melatonin inhibits the reaction [Carbon Tetrachloride results in increased activity of GGT1 protein] (PMID 15700767)
- Melatonin promotes the reaction [bisphenol A results in increased expression of GNRH1 mRNA] (PMID 33967032)
- [bisphenol A co-treated with Melatonin] results in increased expression of GNRHR mRNA (PMID 33967032)
- Melatonin inhibits the reaction [Capecitabine results in increased expression of GOT1 protein] (PMID 38179616)
- [Melatonin co-treated with Thioacetamide] results in increased expression of GPT protein (PMID 31967703)
- Melatonin inhibits the reaction [Capecitabine results in increased expression of GPT protein] (PMID 38179616)
- Melatonin inhibits the reaction [Carbon Tetrachloride results in increased activity of GPT protein] (PMID 15700767, 26882442)
- Melatonin inhibits the reaction [Methotrexate results in increased expression of GPT protein] (PMID 36890697)
- Melatonin inhibits the reaction [Monocrotaline results in increased expression of GPT protein] (PMID 37350538)
- Melatonin inhibits the reaction [[sodium arsenite results in increased abundance of Arsenic] which results in increased activity of GPT protein] (PMID 38229313)
- [aluminum lactate co-treated with Melatonin] results in increased expression of GPX1 mRNA (PMID 15589378)
- [Diethylnitrosamine co-treated with oxfendazole co-treated with Melatonin] results in increased expression of GPX2 mRNA (PMID 20033131)
- Melatonin inhibits the reaction [Doxorubicin results in decreased expression of GPX4 protein] (PMID 35093381)
- Verteporfin inhibits the reaction [Melatonin inhibits the reaction [Doxorubicin results in decreased expression of GPX4 protein]] (PMID 35093381)
- Melatonin inhibits the reaction [decabromobiphenyl ether affects the localization of GRIA1 protein] (PMID 39788477)
- Melatonin inhibits the reaction [Galactose results in increased expression of GRIN1 protein] (PMID 34673010)
- Melatonin inhibits the reaction [decabromobiphenyl ether results in decreased expression of GRIN2A protein] (PMID 39788477)
- Melatonin inhibits the reaction [decabromobiphenyl ether results in decreased expression of GRIN2B protein] (PMID 39788477)
- Melatonin inhibits the reaction [decabromobiphenyl ether results in increased expression of GRIN2B mRNA] (PMID 39788477)
- Melatonin inhibits the reaction [Galactose results in increased expression of GRIN2B protein] (PMID 34673010)
- Melatonin inhibits the reaction [Aluminum Chloride results in increased expression of GSK3B protein modified form] (PMID 35526705)
- Melatonin inhibits the reaction [Cadmium Chloride results in decreased phosphorylation of GSK3B protein] (PMID 31809235)
- Melatonin promotes the reaction [Zinc Sulfate inhibits the reaction [Aluminum Chloride results in increased expression of GSK3B protein modified form]] (PMID 35526705)
- Zinc Sulfate promotes the reaction [Melatonin inhibits the reaction [Aluminum Chloride results in increased expression of GSK3B protein modified form]] (PMID 35526705)
- aluminum lactate affects the reaction [Melatonin results in increased activity of GSR protein] (PMID 16098089)
- [Cadmium Chloride co-treated with Melatonin] results in decreased expression of GSR mRNA (PMID 21442002)
- Melatonin inhibits the reaction [Gentamicins results in decreased activity of GSR protein] (PMID 22526374)
- Melatonin inhibits the reaction [sodium arsenite results in decreased activity of GSR protein] (PMID 16931443)
- Melatonin inhibits the reaction [sodium arsenite results in increased activity of GSR protein] (PMID 16931443)
- Melatonin promotes the reaction [aluminum lactate results in decreased activity of GSR protein] (PMID 12823611)
- [Melatonin co-treated with oxfendazole co-treated with Diethylnitrosamine] results in increased expression of GSTA5 mRNA (PMID 20033131)
- [Diethylnitrosamine co-treated with oxfendazole co-treated with Melatonin] results in increased expression of GSTM1 mRNA (PMID 20033131)
- Melatonin affects the reaction [Dexamethasone results in decreased expression of GSTP1 mRNA] (PMID 21986892)
- Melatonin inhibits the reaction [decabromobiphenyl ether affects the localization of HMGB1 protein] (PMID 36566971)
- Melatonin inhibits the reaction [decabromobiphenyl ether promotes the reaction [SIRT1 protein results in increased acetylation of HMGB1 protein]] (PMID 36566971)
- Melatonin inhibits the reaction [tetrachlorobenzoquinone affects the localization of HMGB1 protein] (PMID 27413111)
- Melatonin inhibits the reaction [tetrachlorobenzoquinone results in increased acetylation of and results in increased phosphorylation of HMGB1 protein] (PMID 27413111)
- Melatonin inhibits the reaction [tetrachlorobenzoquinone results in increased secretion of HMGB1 protein] (PMID 27413111)
- Melatonin affects the reaction [Dexamethasone results in increased expression of HMOX1 mRNA] (PMID 21986892)
- Melatonin inhibits the reaction [Ammonium Chloride results in increased expression of HMOX1 mRNA] (PMID 12420312)
- Melatonin inhibits the reaction [Cadmium affects the expression of HMOX1 mRNA] (PMID 16948784)
- Melatonin inhibits the reaction [Cadmium Chloride affects the expression of HMOX1 mRNA] (PMID 16948784)
- Melatonin inhibits the reaction [Cadmium Chloride results in increased expression of HMOX1 mRNA] (PMID 20197452)
- Melatonin inhibits the reaction [Cyclophosphamide results in decreased expression of HMOX1 protein] (PMID 20433640)
- Melatonin inhibits the reaction [[Dietary Fats co-treated with Ethanol] results in decreased expression of HMOX1 mRNA] (PMID 30372842)
- Melatonin inhibits the reaction [Ethanol results in decreased expression of HMOX1 mRNA] (PMID 30372842)
- Melatonin inhibits the reaction [[sodium arsenite results in increased abundance of Arsenic] which results in decreased expression of HMOX1 protein] (PMID 38229313)
- Melatonin inhibits the reaction [sodium arsenite results in increased expression of HMOX1 protein] (PMID 17645694, 18715270)
- Melatonin inhibits the reaction [Tenofovir results in decreased expression of HMOX1 protein] (PMID 33146023)
- Melatonin promotes the reaction [[sodium arsenite results in increased abundance of Arsenic] which results in increased expression of HMOX1 protein] (PMID 35598369)
- [Cadmium Chloride co-treated with Melatonin] results in decreased expression of HMOX2 mRNA (PMID 21442002)
- Melatonin affects the reaction [Dexamethasone results in increased expression of HMOX2 mRNA] (PMID 21986892)
- Melatonin inhibits the reaction [Aluminum Chloride results in increased expression of HSPA5 protein] (PMID 33130240)
- Melatonin inhibits the reaction [Galactose results in increased expression of HSPA5 protein] (PMID 34673010)
- Melatonin promotes the reaction [Cyclosporine results in increased expression of HSPA5 protein] (PMID 20136702)
- Melatonin promotes the reaction [Methamphetamine results in increased expression of HSPA5 mRNA] (PMID 28070110)
- Melatonin promotes the reaction [Methamphetamine results in increased expression of HSPA5 protein] (PMID 28070110)
- Melatonin affects the reaction [Mercuric Chloride results in increased expression of HSPA9 protein] (PMID 16801527)
- Melatonin inhibits the reaction [decabromobiphenyl ether results in increased expression of IBA1 protein] (PMID 36566971)
- [Melatonin co-treated with Folic Acid] inhibits the reaction [Carbon Tetrachloride results in increased expression of IFNG mRNA] (PMID 23374533)
- Melatonin inhibits the reaction [decabromobiphenyl ether results in decreased expression of IL10 mRNA] (PMID 36566971)
- Melatonin inhibits the reaction [decabromobiphenyl ether results in decreased secretion of IL10 protein] (PMID 36566971)
- Melatonin inhibits the reaction [Aluminum Chloride results in increased expression of IL1B protein] (PMID 35526705)
- Melatonin inhibits the reaction [[Azoxymethane co-treated with Dextran Sulfate] results in increased expression of IL1B protein] (PMID 19028472)
- Melatonin inhibits the reaction [Carbon Tetrachloride results in increased secretion of IL1B protein] (PMID 15714805)
- Melatonin inhibits the reaction [decabromobiphenyl ether results in increased expression of IL1B mRNA] (PMID 36566971)
- Melatonin inhibits the reaction [decabromobiphenyl ether results in increased expression of IL1B protein] (PMID 36566971)
- Melatonin inhibits the reaction [[Dietary Fats co-treated with Ethanol] results in increased expression of IL1B protein] (PMID 30372842)
- Melatonin inhibits the reaction [Dietary Fats results in increased expression of IL1B protein] (PMID 30372842)
- Melatonin inhibits the reaction [Ethanol results in increased expression of IL1B protein] (PMID 30372842)
- Melatonin inhibits the reaction [Methamphetamine results in increased expression of IL1B mRNA] (PMID 20374443)
- Melatonin inhibits the reaction [tetrachlorobenzoquinone results in increased expression of and results in increased secretion of IL1B protein] (PMID 27413111)
- Melatonin inhibits the reaction [tetrachlorobenzoquinone results in increased expression of IL1B mRNA] (PMID 28238930)
- Melatonin inhibits the reaction [tetrachlorobenzoquinone results in increased expression of IL1B protein] (PMID 28238930)
- Melatonin promotes the reaction [Zinc Sulfate inhibits the reaction [Aluminum Chloride results in increased expression of IL1B protein]] (PMID 35526705)
- Zinc Sulfate promotes the reaction [Melatonin inhibits the reaction [Aluminum Chloride results in increased expression of IL1B protein]] (PMID 35526705)
- Melatonin inhibits the reaction [Methamphetamine results in increased expression of IL6 mRNA] (PMID 20374443)
- Melatonin inhibits the reaction [Streptozocin results in increased expression of IL6 protein] (PMID 32554039)
- Melatonin inhibits the reaction [tetrachlorobenzoquinone results in increased expression of and results in increased secretion of IL6 protein] (PMID 27413111)
- Melatonin inhibits the reaction [tetrachlorobenzoquinone results in increased expression of IL6 mRNA] (PMID 28238930)
- Melatonin inhibits the reaction [tetrachlorobenzoquinone results in increased expression of IL6 protein] (PMID 28238930)
- Melatonin affects the reaction [Streptozocin results in decreased expression of INS1 protein] (PMID 32554039)
- Melatonin inhibits the reaction [Colforsin results in increased secretion of INS1 protein] (PMID 12153439)
- Melatonin inhibits the reaction [Triiodothyronine, Reverse inhibits the reaction [INS1 protein results in increased uptake of Glucose]] (PMID 17198541)
- Melatonin inhibits the reaction [Streptozocin results in decreased expression of INSR protein] (PMID 19705549)
- Melatonin inhibits the reaction [Galactose results in increased expression of ITPR3 protein] (PMID 34673010)
- Melatonin inhibits the reaction [tetrachlorobenzoquinone results in increased expression of and affects the localization of JUN protein] (PMID 28238930)
- Melatonin inhibits the reaction [Carbon Tetrachloride results in decreased expression of LAMP2 protein] (PMID 26882442)
- Melatonin inhibits the reaction [Cyclophosphamide results in decreased expression of and results in increased phosphorylation of LATS1 protein] (PMID 36154502)
- [Melatonin co-treated with LHB protein] results in increased chemical synthesis of Testosterone (PMID 16054318)
- Melatonin inhibits the reaction [Cadmium Chloride affects the expression of LHB] (PMID 23085516)
- Melatonin inhibits the reaction [Cyclophosphamide results in increased expression of LHB protein] (PMID 36154502)
- Melatonin inhibits the reaction [Aluminum Chloride results in decreased expression of LRP1 protein] (PMID 33130240)
- Melatonin inhibits the reaction [tetrachlorobenzoquinone results in increased expression of LY96 protein] (PMID 28238930)
- Melatonin inhibits the reaction [tetrachlorobenzoquinone results in increased localization of LY96 protein] (PMID 27413111)
- Melatonin inhibits the reaction [Ketorolac Tromethamine results in increased activity of MAOA protein] (PMID 37348669)
- Melatonin inhibits the reaction [Nicotine results in decreased expression of MAPK1 protein] (PMID 20050989)
- Melatonin inhibits the reaction [Nicotine results in increased phosphorylation of MAPK1 protein] (PMID 20050989)
- Melatonin inhibits the reaction [tetrachlorobenzoquinone results in increased phosphorylation of MAPK1 protein] (PMID 28238930)
- Melatonin inhibits the reaction [Nicotine results in decreased expression of MAPK3 protein] (PMID 20050989)
- Melatonin inhibits the reaction [Nicotine results in increased phosphorylation of MAPK3 protein] (PMID 20050989)
- Melatonin inhibits the reaction [tetrachlorobenzoquinone results in increased phosphorylation of MAPK3 protein] (PMID 28238930)
- Melatonin inhibits the reaction [Aluminum Chloride results in increased expression of MAPT protein modified form] (PMID 35526705)
- Melatonin inhibits the reaction [Streptozocin results in increased phosphorylation of MAPT protein] (PMID 31833155)
- Melatonin metabolite inhibits the reaction [Streptozocin results in increased phosphorylation of MAPT protein] (PMID 31833155)
- Melatonin promotes the reaction [Zinc Sulfate inhibits the reaction [Aluminum Chloride results in increased expression of MAPT protein modified form]] (PMID 35526705)
- Zinc Sulfate promotes the reaction [Melatonin inhibits the reaction [Aluminum Chloride results in increased expression of MAPT protein modified form]] (PMID 35526705)
- Melatonin inhibits the reaction [[sodium arsenite results in increased abundance of Arsenic] which results in decreased expression of MCL1 protein] (PMID 38229313)
- Melatonin inhibits the reaction [[Diethylnitrosamine co-treated with oxfendazole] results in increased expression of ME1 mRNA] (PMID 20033131)
- [Doxorubicin results in increased susceptibility to Melatonin] which results in increased expression of MFN1 protein (PMID 29966675)
- [Melatonin results in increased susceptibility to Doxorubicin] which results in increased expression of MFN1 protein (PMID 29966675)
- Melatonin inhibits the reaction [Carbon Tetrachloride results in decreased expression of MFN2 protein] (PMID 26882442)
- Melatonin inhibits the reaction [Doxorubicin results in decreased expression of MFN2 protein] (PMID 29966675)
- Melatonin inhibits the reaction [Cisplatin results in increased expression of MIR21 mRNA] (PMID 36006825)
- Melatonin inhibits the reaction [[sodium arsenite results in increased abundance of Arsenic] which results in increased expression of MIR34A mRNA] (PMID 38229313)
- Melatonin inhibits the reaction [[Azoxymethane co-treated with Dextran Sulfate] results in increased expression of MKI67 protein] (PMID 19028472)
- Melatonin inhibits the reaction [Cyclophosphamide results in decreased expression of MKI67 protein] (PMID 36154502)
- Melatonin inhibits the reaction [Aluminum Chloride results in decreased expression of MME protein] (PMID 33130240)
- Melatonin inhibits the reaction [Indomethacin results in decreased expression of MMP14 protein] (PMID 16934674)
- Melatonin inhibits the reaction [Hydrogen Peroxide results in decreased activity of MMP2 protein] (PMID 16934674)
- Melatonin inhibits the reaction [Indomethacin results in decreased expression of and results in decreased secretion of and results in decreased activity of MMP2 protein] (PMID 16934674)
- Melatonin inhibits the reaction [Indomethacin results in decreased expression of and results in decreased secretion of MMP2 protein] (PMID 16150113)
- Melatonin inhibits the reaction [Galactose results in decreased expression of MMP9 protein] (PMID 34673010)
- Melatonin inhibits the reaction [Indomethacin results in increased expression of and results in increased secretion of MMP9 protein] (PMID 16150113)
- Melatonin inhibits the reaction [Monocrotaline results in increased expression of MMP9 protein] (PMID 37350538)
- SIRT3 protein affects the reaction [Melatonin inhibits the reaction [Monocrotaline results in increased expression of MMP9 protein]] (PMID 37350538)
- Melatonin promotes the reaction [lead acetate results in increased expression of MT1A mRNA] (PMID 25601058)
- Melatonin promotes the reaction [lead acetate results in increased expression of MT2A mRNA] (PMID 25601058)
- [Ethanol co-treated with Melatonin] results in increased expression of MTNR1A protein (PMID 23591044)
- luzindole inhibits the reaction [Melatonin results in increased expression of MTNR1A protein] (PMID 28238930)
- luzindole inhibits the reaction [Melatonin results in increased expression of MTNR1B protein] (PMID 28238930)
- Melatonin inhibits the reaction [Methotrexate results in increased phosphorylation of MTOR protein] (PMID 36890697)
- Melatonin inhibits the reaction [decabromobiphenyl ether results in increased expression of MYD88 protein] (PMID 36566971)
- Melatonin inhibits the reaction [tetrachlorobenzoquinone results in increased expression of MYD88 mRNA] (PMID 28238930)
- Melatonin inhibits the reaction [tetrachlorobenzoquinone results in increased expression of MYD88 protein] (PMID 28238930)
- Melatonin inhibits the reaction [Carmustine results in increased expression of NES protein] (PMID 17572393)
- Melatonin inhibits the reaction [Cyclophosphamide results in decreased expression of NFE2L2 protein] (PMID 20433640)
- Melatonin inhibits the reaction [[Dietary Fats co-treated with Ethanol] results in decreased expression of NFE2L2 mRNA] (PMID 30372842)
- Melatonin inhibits the reaction [[sodium arsenite results in increased abundance of Arsenic] which results in decreased expression of NFE2L2 protein] (PMID 38229313)
- Melatonin promotes the reaction [[sodium arsenite results in increased abundance of Arsenic] which results in increased expression of NFE2L2 protein] (PMID 35598369)
- Melatonin inhibits the reaction [[Azoxymethane co-treated with Dextran Sulfate] results in increased expression of NFKB1 protein] (PMID 19028472)
- Melatonin inhibits the reaction [[Dietary Fats co-treated with Ethanol] results in increased expression of NFKB1 mRNA] (PMID 30372842)
- Melatonin inhibits the reaction [Ethanol results in increased expression of NFKB1 mRNA] (PMID 30372842)
- Melatonin inhibits the reaction [Aluminum Chloride results in increased expression of NFKBIA mRNA] (PMID 35526705)
- Melatonin inhibits the reaction [decabromobiphenyl ether results in increased phosphorylation of and results in increased localization of NFKBIA protein] (PMID 36566971)
- Melatonin promotes the reaction [Zinc Sulfate inhibits the reaction [Aluminum Chloride results in increased expression of NFKBIA mRNA]] (PMID 35526705)
- Zinc Sulfate promotes the reaction [Melatonin inhibits the reaction [Aluminum Chloride results in increased expression of NFKBIA mRNA]] (PMID 35526705)
- Melatonin affects the reaction [Dexamethasone results in increased expression of NOS1 mRNA] (PMID 21986892)
- Melatonin inhibits the reaction [Cadmium Chloride results in increased expression of NOS1 mRNA] (PMID 16948784)
- Melatonin inhibits the reaction [Cadmium results in increased expression of NOS1 mRNA] (PMID 16948784)
- Melatonin affects the reaction [Dexamethasone results in increased expression of NOS2 mRNA] (PMID 21986892)
- Melatonin affects the reaction [Mercuric Chloride results in increased expression of NOS2 protein] (PMID 16801527)
- Melatonin inhibits the reaction [Amphetamine results in increased expression of NOS2 mRNA] (PMID 18524487)
- Melatonin inhibits the reaction [Cadmium affects the expression of NOS2 mRNA] (PMID 16948784)
- Melatonin inhibits the reaction [Cadmium Chloride affects the expression of NOS2 mRNA] (PMID 16948784)
- Melatonin inhibits the reaction [[Dietary Fats co-treated with Ethanol] results in increased expression of NOS2 mRNA] (PMID 30372842)
- Melatonin inhibits the reaction [Dietary Fats results in increased expression of NOS2 mRNA] (PMID 30372842)
- Melatonin inhibits the reaction [Ethanol results in increased expression of NOS2 mRNA] (PMID 30372842)
- Melatonin inhibits the reaction [Gentamicins results in increased expression of NOS2 protein] (PMID 22526374)
- Melatonin inhibits the reaction [Tenofovir results in increased expression of NOS2 protein] (PMID 33146023)
- Melatonin inhibits the reaction [Galactose results in increased expression of NOX4 protein] (PMID 34673010)
- Melatonin inhibits the reaction [Doxorubicin results in increased expression of NPPB protein] (PMID 35093381)
- Melatonin inhibits the reaction [Triiodothyronine, Reverse results in increased expression of NPPB mRNA] (PMID 17198541)
- Verteporfin inhibits the reaction [Melatonin inhibits the reaction [Doxorubicin results in increased expression of NPPB protein]] (PMID 35093381)
- YAP1 protein affects the reaction [Melatonin inhibits the reaction [Doxorubicin results in increased expression of NPPB protein]] (PMID 35093381)
- [Diethylnitrosamine co-treated with oxfendazole co-treated with Melatonin] results in increased expression of NQO1 mRNA (PMID 20033131)
- Melatonin inhibits the reaction [Cyclophosphamide results in decreased expression of NQO1 protein] (PMID 20433640)
- Melatonin inhibits the reaction [Dexamethasone results in increased expression of NR3C1 mRNA] (PMID 10463946)
- Melatonin inhibits the reaction [Carbon Tetrachloride results in decreased expression of NRF1 protein] (PMID 26882442)
- Melatonin inhibits the reaction [decabromobiphenyl ether results in decreased phosphorylation of NTRK2 protein] (PMID 39788477)
- Melatonin inhibits the reaction [Doxorubicin results in decreased expression of OPA1 protein] (PMID 35093381)
- Verteporfin inhibits the reaction [Melatonin inhibits the reaction [Doxorubicin results in decreased expression of OPA1 protein]] (PMID 35093381)
- YAP1 protein affects the reaction [Melatonin inhibits the reaction [Doxorubicin results in decreased expression of OPA1 protein]] (PMID 35093381)
- Melatonin inhibits the reaction [Doxorubicin results in increased expression of PARP1 protein modified form] (PMID 29966675)
- Melatonin inhibits the reaction [Tenofovir results in increased expression of PARP1 protein] (PMID 33146023)
- Melatonin inhibits the reaction [[Azoxymethane co-treated with Dextran Sulfate] results in increased expression of PCNA protein] (PMID 19028472)
- Melatonin inhibits the reaction [Cisplatin results in decreased expression of PECR mRNA] (PMID 36006825)
- Melatonin affects the reaction [Cadmium Chloride affects the expression of PER1] (PMID 23085516)
- Melatonin affects the reaction [Rotenone affects the expression of PER1 mRNA] (PMID 25430725)
- Melatonin inhibits the reaction [Cadmium Chloride affects the expression of PER1 mRNA] (PMID 21442002)
- Melatonin inhibits the reaction [Cadmium Chloride results in decreased expression of PER1 mRNA] (PMID 17590544)
- Melatonin affects the reaction [Rotenone affects the expression of PER2 mRNA] (PMID 25430725)
- Melatonin inhibits the reaction [Cadmium Chloride results in decreased expression of PER2 mRNA] (PMID 17590544)
- [Ethanol co-treated with Melatonin] results in decreased expression of PGR protein alternative form (PMID 23591044)
- [Ethanol co-treated with Melatonin] results in increased expression of PGR protein alternative form (PMID 23591044)
- Ethanol inhibits the reaction [Melatonin results in decreased expression of PGR protein alternative form] (PMID 23591044)
- Melatonin inhibits the reaction [Ethanol results in decreased expression of PGR protein alternative form] (PMID 23591044)
- Melatonin inhibits the reaction [Carbon Tetrachloride results in decreased expression of PINK1 protein] (PMID 26882442)
- Melatonin inhibits the reaction [Doxorubicin results in increased expression of PINK1 protein] (PMID 29966675)
- [Melatonin co-treated with p-Chloroamphetamine] results in increased expression of POMC protein (PMID 11478929)
- Melatonin inhibits the reaction [Cisplatin results in decreased expression of and results in decreased activity of PPARA protein] (PMID 36006825)
- Melatonin inhibits the reaction [Cisplatin results in decreased expression of PPARA mRNA] (PMID 36006825)
- Melatonin inhibits the reaction [Carbon Tetrachloride results in decreased expression of PPARGC1A protein] (PMID 26882442)
- Melatonin inhibits the reaction [Doxorubicin results in decreased expression of PPARGC1A protein] (PMID 29966675)
- Melatonin inhibits the reaction [Carbon Tetrachloride results in decreased expression of PRKN protein] (PMID 26882442)
- Melatonin inhibits the reaction [Cadmium Chloride affects the expression of PRL] (PMID 23085516)
- Melatonin inhibits the reaction [Cadmium Chloride affects the expression of PRL mRNA] (PMID 23085516)
- Melatonin inhibits the reaction [Cadmium Chloride affects the expression of PRL protein] (PMID 23085516)
- Melatonin inhibits the reaction [Methotrexate results in decreased expression of PRMT1 protein] (PMID 36890697)
- Melatonin inhibits the reaction [Carbon Tetrachloride results in decreased expression of RAB7A protein] (PMID 26882442)
